A KEGG ortholog group

Pathways:
Mismatch repair (map03430)

Functional classification:
KEGG Orthology (KO) > Brite Hierarchies > Protein families: genetic information processing > DNA repair and recombination proteins
DNA repair and recombination proteins > Prokaryotic type > SSBR (single strand breaks repair) > MMR (mismatch excision repair) > Strand discrimination factor

The ortholog described above: DNA mismatch repair protein MutH
KEGG ortholog K03573
Symbol: mutH

Genes in model organisms:
Escherichia coli K-12 MG1655: mutH

Cross-references:
COG: COG3066

References:
Loh T et al. Mutational analysis of the MutH protein from Escherichia coli. J Biol Chem 276:12113-9 (2001) doi:10.1074/jbc.M007935200
